# hypothetical protein (PA4155)

Organism: Pseudomonas aeruginosa PAO1
Location: Cytoplasmic
General function: oxidation-reduction process
Specific function: oxidoreductase activity, acting on paired donors, with incorporation or reduction of molecular oxygen, monooxygenase activity

## Gene Ontology
Function: oxidoreductase activity, acting on paired donors, with incorporation or reduction of molecular oxygen; monooxygenase activity
Process: oxidation-reduction process